Salicylamide Predicted Metabolism Pathway (SMP0174853, PW176535)

Organism: Homo sapiens
Category: Metabolic

Description:
Metabolites of Salicylamide are predicted with biotransformer.

Proteins:
Cytochrome P450 3A4 (CYP3A4, P08684)

Compounds and other labels in the diagram:
Liver; Salicylamide

References:
PMID 35536252, PMID 11181494, PMID 3460094, PMID 3267210